A compound

## Properties
  Formula: C6H11NO3Se
  Exact mass: 224.9904
  Mol weight: 224.13

## Reactions
  L-Selenocysteine <=> this compound (R04934)

The compound described above: Se-Propenylselenocysteine Se-oxide
KEGG compound C05706

## Cross-references
  PubChem: 8013
  NIKKAJI: J2.758.834D
